Ortholog: zinc metalloprotease EGY, chloroplastic
KEGG ortholog K25380
Symbol: EGY
EC: 3.4.24.-

[Functional classification]
- KEGG Orthology (KO) > Brite Hierarchies > Protein families: metabolism > Peptidases and inhibitors
- Peptidases and inhibitors > Metallo peptidases > Family M50: S2P protease family

[Genes in model organisms]
- Arabidopsis thaliana (thale cress): EGY3, EGY2, EGY1
- Oryza sativa japonica (Japanese rice): EGY2, EGY3, EGY1

[References]
- Chen G et al. EGY1 encodes a membrane-associated and ATP-independent metalloprotease that is required for chloroplast development. Plant J 41:364-75 (2005) doi:10.1111/j.1365-313X.2004.02308.x
